Fatty acid desaturation (odd-chain) in Homo sapiens
Subsystem of Human-GEM, a genome-scale metabolic model of Homo sapiens. It holds 2 reactions and 2 genes.

1. stearoyl-CoA 9-desaturase (heptadecanoyl-CoA to (10Z)-heptadecenoyl-CoA) (MAR02288), EC 1.14.19.1
   H+ + heptadecanoyl-CoA + NADPH + O2 => (10Z)-heptadecenoyl-CoA + 2 H2O + NADP+  (cytosol)
   Genes: SCD or SCD5

2. stearoyl-CoA 9-desaturase (heptadecanoyl-CoA to 9-heptadecenoyl-CoA) (MAR02289), EC 1.14.19.1
   H+ + heptadecanoyl-CoA + NADPH + O2 => 9-heptadecenoyl-CoA + 2 H2O + NADP+  (cytosol)
   Genes: SCD or SCD5

Genes: SCD, SCD5